A compound

## Properties
- Formula: C7H5ClO
- Exact mass: 140.0029
- Mol weight: 140.57

The compound described above: Benzoyl chloride
KEGG compound C19168

## Cross-references
- CAS: 98-88-4
- PubChem: 124489840
